Caption: The possible carotenoid biosynthetic pathway of Neurospora crassa. The gene products/enzymes responsible for each enzymatic reaction are indicated. Site of chemical changes from precursor molecules are shaded. Molecular groups that distinguish xanthophylls from carotenes are marked with red circles. The pigments found in N. intermedia N-1 are presented in boxes
Paper: Filamentous ascomycetes fungi as a source of natural pigments. Rebecca Gmoser, et al. Fungal Biol Biotechnol. 2017;4:4. PMC5611665, F5
Pathway figure: The possible carotenoid biosynthetic pathway of Neurospora crassa
